Reaction: H+ + NADPH + 13-cis-Retinal <-> NADP+ + 13-cis-Retinol (SABIO-RK)

Homo sapiens: retinol dehydrogenase (EC 1.1.1.105).
  13-cis-Retinal + NADPH + H+ => NADP+ + 13-cis-Retinol; recombinant; pH 7.4, 37 °C; Vmax/Km(13-cis-Retinal) 0.1833 l g^-1 s^-1, Km(13-cis-Retinal) 6.2e-07 ± 9e-08 M, concentration(13-cis-Retinal) 2e-07 to 2.5e-06 M, concentration(unknown compound) 0.00125 mg/ml, concentration(NADPH) 0.0005 M, Vmax 1.167e-07 ± 5e-09 mol s^-1 g^-1
Rana perezi: alcohol dehydrogenase (NADP+) (EC 1.1.1.2), ADH8 (O57380). Source: Crystal structure of the vertebrate NADP(H)-dependent alcohol dehydrogenase (ADH8) (PMID 12818203).
  NADPH + 13-cis-Retinal + H+ => 13-cis-Retinol + NADP+; kcat/Km(13-cis-Retinal) 7e+04 M^-1 s^-1